Organism: Streptococcus thermophilus (strain ATCC BAA-250 / LMG 18311)

Sub-pathway: D-glyceraldehyde 3-phosphate and acetaldehyde from 2-deoxy-alpha-D-ribose 1-phosphate
Step 1 of 2: Phosphopentomutase, gene deoB (stu1120), UniProt Q5M482, EC 5.4.2.7
  2-deoxy-alpha-D-ribose 1-phosphate = 2-deoxy-D-ribose 5-phosphate [RHEA:27658]
  alpha-D-ribose 1-phosphate = D-ribose 5-phosphate [RHEA:18793]
  Cofactors: Mn(2+)
  Location: Cytoplasm
  Evidence for the pathway: by sequence model

Pathway: 2-deoxy-D-ribose 1-phosphate degradation (carbohydrate degradation) in Streptococcus thermophilus (strain ATCC BAA-250 / LMG 18311).
